YPQ1 (SGD:S000005452)
Organism: Saccharomyces cerevisiae S288C
Type: Gene Ontology causal activity model

Annotated activities:
- YPQ1 has basic amino acid transmembrane transporter activity [PMID 23169667]
- YPQ1 acts causally upstream of or within L-lysine transmembrane export from vacuole (part of cellular response to amino acid starvation) [PMID 42114997]
- YPQ1 acts causally upstream of or within L-lysine transmembrane export from vacuole [PMID 42114997]
- YPQ1 acts in basic amino acid transmembrane export from vacuole [PMID 23169667]
Other statements:
- YPQ1 (located in cytoplasm) [PMID 11914276]
- YPQ1 (located in endoplasmic reticulum) [PMID 26928762]
- YPQ1 (located in fungal-type vacuole membrane) [PMID 14562095]
- YPQ1 (located in fungal-type vacuole membrane) [PMID 22842922]
- YPQ1 (located in fungal-type vacuole membrane) [PMID 23169667]